Organism: Bacillus subtilis 168
Source: SubtiWiki functional category

Genes and their functions:
- ndoA (BSU_04660): unknown
   product: mRNA interferase
   reaction: specifically cleaves a five-base sequence, UACAU [PMID 21763692]
   effectors: the activity is inhibited by the interaction with ndoAI [PMID 17416361]
- ndoAI (BSU_04650): inhibition of EndoA
   product: antitoxin
- spoIISA (BSU_12830): programmed cell death
   product: toxin
   localization: cell membrane [PMID 20863891]
- spoIISB (BSU_12820): sporulation
   product: anti-toxin
- spoIISC
- yeeF (BSU_06812): competetion with other bacteria in biofilms
   product: LXG toxin, non-specific metal-dependent DNase
   reaction: non-specific metal-dependent DNase activity [PMID 32117125]
   localization: secreted; secretion and delivery requires WXG100 and the T7SS (yukD-essB-YukB-YueB-YueC-yueD) [PMID 34280190]
- yezG (BSU_06811): inhibition of the cytotoxic activity of yeeF
   product: antitoxin
   essential: yes
- yobK (BSU_18990): inhibition of the cytotoxic activity of yobL
   product: antitoxin
- yobL (BSU_19000): competetion with other bacteria in biofilms
   product: LXG toxin, RNase
- yokI (BSU_21580): competetion with other bacteria in biofilms
   product: LXG toxin, DNase
   localization: secreted; secretion and delivery requires WXG100 and the T7SS (yukD-essB-YukB-YueB-YueC-yueD) [PMID 34280190]
- yokJ (BSU_21570): inhibition of the cytotoxic activity of yokI
   product: antitoxin
- yqcF (BSU_25870): inhibition of the cytotoxic activity of yqcG
   product: antitoxin
   reaction: part of a type II toxin/antitoxin system (with yqcG) [PMID 27450630]
   essential: yes
- yqcG (BSU_25860): eliminates defective cells from developing biofilms
   product: LXG toxin, RNase
   reaction: part of a type II toxin/antitoxin system (with yqcF) [PMID 27450630]; eliminates defective cells from developing biofilms [PMID 27450630]; DNA degradation [PMID 25922388]
   localization: secreted; secretion and delivery requires WXG100 and the T7SS (yukD-essB-YukB-YueB-YueC-yueD) [PMID 34280190]
- ywqJ (BSU_36190): unknown
   product: LXG toxin
- ywqK (BSU_36180): unknown
   product: antitoxin, inhibition of the cytotoxic activity of ywqJ
- yxiD (BSU_39300): competetion with other bacteria in biofilms
   product: LXG toxin, RNase
   localization: secreted; secretion and delivery requires WXG100 and the T7SS (yukD-essB-YukB-YueB-YueC-yueD) [PMID 34280190]
- yxxD (BSU_39290): inhibition of the cytotoxic activity of yxiD
   product: antitoxin
   essential: yes

This is the category Type 2 TA systems

Parent categories: Lifestyles > Coping with stress > Toxins, antitoxins and immunity against toxins
